Reaction: (7R,8S)-8-amino-7-(carboxyamino)nonanoate + 2 H(+) = (7R,8S)-7,8-diammoniononanoate + CO2
Mass and charge balanced.

The same reaction in each source database:
- KEGG: 7,8-Diaminononanoate + CO2 <=> 8-Amino-7-(carboxyamino)nonanoate
- MetaCyc: (7R,8S)-diaminononanoate + CO2 => (7R,8S)-8-amino-7-(carboxyamino)nonanoate + 2 H+
- Rhea: (7R,8S)-7,8-diammoniononanoate + CO2 = (7R,8S)-8-amino-7-(carboxyamino)nonanoate + 2 H(+)

Names: dethiobiotin synthase
EC numbers: 6.3.3.3 (dethiobiotin synthase)
Source identifiers: KEGG R12933, MetaCyc RXN1ZN3-9, Rhea 63680
MetaNetX MNXR194124
